# T-box(Phe) - Lactobacillaceae

Organism: Lactobacillaceae
Source: RegPrecise 3
Regulator type: RNA regulatory element
Genomes: Leuconostoc mesenteroides subsp. mesenteroides ATCC 8293 (2 genes); Oenococcus oeni PSU-1 (2 genes); Lactobacillus plantarum WCFS1 (2 genes); Lactobacillus johnsonii NCC 533 (2 genes); Lactobacillus acidophilus NCFM (2 genes); Pediococcus pentosaceus ATCC 25745 (2 genes); Lactobacillus sakei subsp. sakei 23K (2 genes); Lactobacillus delbrueckii subsp. bulgaricus ATCC BAA-365 (2 genes); Lactobacillus casei ATCC 334 (2 genes); Lactobacillus fermentum IFO 3956 (2 genes); Lactobacillus salivarius subsp. salivarius UCC118 (2 genes); Lactobacillus brevis ATCC 367 (2 genes); Lactobacillus helveticus DPC 4571 (2 genes); Lactobacillus reuteri JCM 1112 (2 genes); Lactobacillus rhamnosus GG (2 genes)

Regulated gene orthologs, most conserved first:
- pheS (Phenylalanyl-tRNA synthetase alpha chain (EC 6.1.1.20)): 15 of 15 genomes (LEUM_0447, OEOE_0917, lp_1558, LJ1625, LBA1519, PEPE_0721, LSA1376, LBUL_1383, LSEI_1672, LAF_1289, LSL_0813, LVIS_1010, lhv_1581, LAR_1151, LGG_01718)
- pheT (Phenylalanyl-tRNA synthetase beta chain (EC 6.1.1.20)): 15 of 15 genomes (LEUM_0448, OEOE_0918, lp_1559, LJ1624, LBA1518, PEPE_0722, LSA1375, LBUL_1382, LSEI_1671, LAF_1288, LSL_0814, LVIS_1009, lhv_1580, LAR_1150, LGG_01717)

Biological process: Amino acid metabolism
Effector: Phe-tRNA
Regulator family: RF00230
